Pathway figure: Solar-Driven Producing of Value-Added Chemicals with Organic Semiconductor-Bacteria Biohybrid System
Paper: Solar-Driven Producing of Value-Added Chemicals with Organic Semiconductor-Bacteria Biohybrid System. Wen Yu, et al. Research (Wash D C). 2022;2022:9834093. PMC8972406, F1
Text mining of the figure suggests these Homo sapiens genes: PTS, NHS, THRA

Caption: Schematic diagram of the E. coli/D-A CPNs@Enzyme biohybrid system. (a) Chemical structures of MEH-PPV, PFTP, and PSMA used for the preparation of D-A CPNs@Enzyme through nanoprecipitation and covalent interactions. (b) The D-A CPNs@Enzyme was incubated with E. coli to form E. coli/D-A CPNs@Enzyme biohybrid system, also the schematic of the hypothetical electron transfer pathway in which intracellular NADPH regeneration by photoelectrons from D-A CPNs and the synthesis of 2-oxobutyrate. PTS: phosphoenolpyruvate, carbohydrate phosphotransferase system; PEP: phosphoenolpyruvate; TCA: tricarboxylic acid cycle; asd: aspartate semialdehyde dehydrogenase; thr A: aspartate kinase I; thd: threonine deaminase; h+: electron hole; e−: electron; TEOA: triethanolamine; TEOAox: oxidized triethanolamine.
